Organism: Prochlorococcus marinus (strain MIT 9313)

Member: 7-cyano-7-deazaguanine synthase, gene queC (PMT_2222), UniProt Q7V3W6, EC 6.3.4.20
  7-carboxy-7-carbaguanine + NH4(+) + 2 ATP => 7-cyano-7-carbaguanine + 2 AMP + 2 diphosphate + 2 H(+) [RHEA:27982]
  7-carboxy-7-carbaguanine + ATP + H(+) => 7-carboxyadenylyl-7-carbaguanine + diphosphate [RHEA:85175]
  7-carboxyadenylyl-7-carbaguanine + NH4(+) => 7-amido-7-carbaguanine + AMP + 2 H(+) [RHEA:85179]
  7-amido-7-carbaguanine + ATP => 7-iminomethyladenylyl-7-carbaguanine + diphosphate [RHEA:85183]
  7-iminomethyladenylyl-7-carbaguanine => 7-cyano-7-carbaguanine + AMP + H(+) [RHEA:85187]
  Cofactors: Zn(2+)
  Evidence for the pathway: by sequence model

Pathway: 7-cyano-7-deazaguanine biosynthesis (purine metabolism) in Prochlorococcus marinus (strain MIT 9313).
